Organism: Penicillium brasilianum

Sub-pathway: L-valine from pyruvate
Step 3 of 4: Dihydroxy-acid dehydratase pbrD, mitochondrial, gene pbrD, UniProt A0A0F7TWW9, EC 4.2.1.9
  (2R)-2,3-dihydroxy-3-methylbutanoate => 3-methyl-2-oxobutanoate + H2O [RHEA:24809]
  (2R,3R)-2,3-dihydroxy-3-methylpentanoate => (S)-3-methyl-2-oxopentanoate + H2O [RHEA:27694]
  Cofactors: [2Fe-2S] cluster, Mg(2+)
  Regulation: DHAD activity is not inhibited by the dihydroxyacid dehydratase inhibitor aspterric acid (AA).
  Location: Mitochondrion
  Function: Dihydroxyacid dehydratase; part of the gene cluster that mediates the biosynthesis of the sesquiterpenoid aspterric acid (AA), an inhibitor of dihydroxy-acid dehydratase (DHAD) effective as an herbicide (PubMed:39511739). Performs the third step in the common pathway leading to biosynthesis of branched-chain amino acids (By similarity). Catalyzes the dehydration of (2R,3R)-2,3-dihydroxy-3-methylpentanoate (2,3-dihydroxy-3-methylvalerate) into 2-oxo-3-methylpentanoate (2-oxo-3-methylvalerate) and of (2R)-2,3-dihydroxy-3-methylbutanoate (2,3-dihydroxyisovalerate) into 2-oxo-3-methylbutanoate (2-oxoisovalerate), the penultimate precursor to L-isoleucine and L-valine, respectively (By similarity). PbrD confers self-resistance in the presence of the dihydroxyacid dehydratase inhibitor aspterric acid (AA) produced by the ast cluster (PubMed:39511739).
  Evidence for the pathway: by similarity

Pathway: L-valine biosynthesis (amino-acid biosynthesis) in Penicillium brasilianum.
